PHLDA1: pathway-derived functional interactions
Reactome functional interaction network. Organism: Homo sapiens.

- PHLDA1 inhibits (-) [inhibition] RXRA.
- PHLDA1 is acted on by [expression control] RAD21.
- PHLDA1 is functionally linked, without direction, to [same complex, same reaction, shared input] PPARG.
- PHLDA1 is functionally linked, without direction, to [same complex, shared input] AURKA.